Maintenance of Skeletal Muscle to Counteract Sarcopenia in Patients with Advanced Chronic Kidney Disease and Especially Those Undergoing Hemodialysis
Maintenance of Skeletal Muscle to Counteract Sarcopenia in Patients with Advanced Chronic Kidney Disease and Especially Those Undergoing Hemodialysis. Katsuhito Mori. Nutrients. 2021 May;13(5):1538. PMC8147474, F3

Various factors affecting skeletal muscle maintenance in aged patients with advanced CKD/HD. In aged patients with advanced CKD/HD, various factors have interaction with and transduce their effects intracellularly, thus affecting skeletal muscle maintenance. Insulin and IGF-I positively regulate skeletal muscle maintenance via binding of their cognate receptors. Subsequent activation of mTORC1 through PI3K/Akt is necessary for protein synthesis. Simultaneously, insulin-stimulated PI3K/Akt increases FOXO phosphorylation and subsequent inhibition of its translocation into the nucleus. On the other hand, myostatin, a negative regulator, binds to ActRIIB. Subsequent phosphorylation of Smad2/3 reduces Akt activation and decreases FOXO phosphorylation. Intranuclear translocated FOXO activates transcription of MuRF1 and Atrogin-1, which accelerates protein degradation via the ubiquitin-proteasome pathway. Defective mitochondrial quality control (derangements in fusion-fission) leads to ROS production and results in muscle protein degradation. Vitamin D is involved in muscle differentiation and proliferation by binding VDR, which is accompanied by interaction with muscle protein metabolism. Among amino acids, leucin activates mTORC1 by binding to Sestrin2, leading to protein synthesis. In addition, satellite cells, which can be modulated by the various aforementioned factors, may contribute to muscle maintenance. CKD, chronic kidney disease; HD, hemodialysis; ActRIIB, activin type II B receptor; IGF-I, insulin-like growth factor I; mTORC1, mammalian target of rapamycin complex 1; PI3K, phosphatidylinositol-3-kinase; FOXO, forkhead box O; MuRF1, muscle ring finger 1; ROS, reactive oxygen species; VDR, vitamin D receptor; DPP4-I; dipeptidyl peptidase 4 inhibitors.

Candidate Homo sapiens genes, from OCR of the figure and alias matching: SMAD2, SMAD3, VDR
Candidate Mus musculus genes, from OCR of the figure and alias matching: Smad2, Smad3, Vdr
